Isoproterenol
Danio rerio, Comparative Toxicogenomics Database, MeSH D007545

Isoproterenol results in increased expression of protein:
- nppa (PMID 19371759)

Isoproterenol results in decreased expression of mRNA:
- vtg1 (PMID 19371759)

Effects on cell and tissue processes:
- Isoproterenol affects embryo development, in Embryo, Nonmammalian (PMID 34838787)
- [Isoproterenol affects embryo development] which affects heart development, in Embryo, Nonmammalian, Heart (PMID 34838787)
- [Isoproterenol affects embryo development] which results in decreased pigmentation, in Embryo, Nonmammalian, Body Regions (PMID 34838787)
- Isoproterenol affects regulation of heart rate, in Embryo, Nonmammalian (PMID 34838787)
- Isoproterenol inhibits the reaction [Genistein affects regulation of heart rate], in Embryo, Nonmammalian (PMID 19750021)
